# UGT substrate
KEGG drug group DG02924

## Class
  Metabolizing enzyme substrate

## Members
  UGT1A1 substrate
  D11051  Vericiguat (JAN/USAN/INN)  <JP/US>
  DG03143  Acoramidis
  D11972  Acoramidis (USAN)
  D11973  Acoramidis hydrochloride (JAN/USAN)  <JP/US>
  D11441  Aprocitentan (USAN/INN)  <US>
  D01966  Ezetimibe (JAN/USP/INN)  <JP/US>
  DG00666  Raltegravir
  D06676  Raltegravir (INN)
  D07133  Raltegravir potassium (JAN/USAN)  <JP/US>
  DG00667  Dolutegravir
  D10066  Dolutegravir (USAN)
  D10113  Dolutegravir sodium (JAN/USAN)  <JP/US>
  DG01628  Cabotegravir
  D10548  Cabotegravir (JAN/USAN/INN)  <JP/US>
  D10549  Cabotegravir sodium (JAN/USAN)  <JP/US>
  D10600  Dolutegravir, abacavir and lamivudine  <JP/US>
  D11282  Dolutegravir sodium and rilpivirine hydrochloride  <JP/US>
  DG03165  Lenacapavir
  D12161  Lenacapavir (USAN/INN)
  D12162  Lenacapavir sodium (JAN/USAN)  <JP/US>
  DG00726  Irinotecan
  D08086  Irinotecan (INN)
  D01061  Irinotecan hydrochloride (USP); Irinotecan hydrochloride hydrate (JP19)  <JP/US>
  D10642  Irinotecan sucrosofate (USAN)
  DG01414  Selumetinib
  D09666  Selumetinib (USAN/INN)
  D10024  Selumetinib sulfate (JAN/USAN)  <JP/US>
  D10985  Sacituzumab govitecan (USAN/INN); Sacituzumab govitecan (genetical recombination) (JAN)  <JP/US>
  D08870  Belinostat (USAN/INN)  <US>
  DG01058  Olodaterol
  D10145  Olodaterol (USAN/INN)
  D10020  Olodaterol hydrochloride (JAN/USAN)  <US>
  D03669  Deferasirox (JAN/USAN/INN)  <JP/US>
  DG03177  Imlunestrant
  D12216  Imlunestrant (USAN)
  D12217  Imlunestrant tosylate (USAN); Imlunestrant tosilate (JAN)  <JP/US>
  D11966  Cabotegravir and rilpivirine  <US>
  UGT1A3 substrate
  D10459  Empagliflozin (JAN/USAN/INN)  <JP/US>
  D09994  Selexipag (JAN/USAN/INN)  <JP/US>
  D01966  Ezetimibe (JAN/USP/INN)  <JP/US>
  D11000  Vamorolone (USAN/INN)  <US>
  DG01414  Selumetinib
  D09666  Selumetinib (USAN/INN)
  D10024  Selumetinib sulfate (JAN/USAN)  <JP/US>
  D03669  Deferasirox (JAN/USAN/INN)  <JP/US>
  DG03177  Imlunestrant
  D12216  Imlunestrant (USAN)
  D12217  Imlunestrant tosylate (USAN); Imlunestrant tosilate (JAN)  <JP/US>
  UGT1A4 substrate
  D06273  Imidafenacin (JAN/INN)  <JP>
  D10560  Idelalisib (JAN/USAN/INN)  <US>
  DG02960  Pexidartinib
  D11270  Pexidartinib (USAN/INN)
  D11271  Pexidartinib hydrochloride (JAN/USAN)  <US>
  D00354  Lamotrigine (JAN/USP/INN)  <JP/US>
  UGT1A6 substrate
  D11675  Mirdametinib (USAN)  <US>
  UGT1A7 substrate
  D10915  Cannabidiol (JAN/USAN/INN)  <US>
  DG01058  Olodaterol
  D10145  Olodaterol (USAN/INN)
  D10020  Olodaterol hydrochloride (JAN/USAN)  <US>
  UGT1A8 substrate
  D10459  Empagliflozin (JAN/USAN/INN)  <JP/US>
  DG03177  Imlunestrant
  D12216  Imlunestrant (USAN)
  D12217  Imlunestrant tosylate (USAN); Imlunestrant tosilate (JAN)  <JP/US>
  UGT1A9 substrate
  D11066  Ertugliflozin and sitagliptin  <US>
  DG00122  Dapagliflozin
  D08897  Dapagliflozin (JAN/USAN/INN)  <JP/US>
  D09763  Dapagliflozin propanediol (USAN); Dapagliflozin propylene glycolate hydrate (JP19)  <JP/US>
  D09592  Canagliflozin (USAN/INN); Canagliflozin hydrate (JAN)  <JP/US>
  D10459  Empagliflozin (JAN/USAN/INN)  <JP/US>
  DG02836  Ertugliflozin
  D10313  Ertugliflozin (USAN/INN)
  D11043  Ertugliflozin pidolate  <US>
  D10669  Sotagliflozin (USAN/INN)  <US>
  D10865  Bexagliflozin (USAN)  <US>
  D10593  Roxadustat (JAN/USAN/INN)  <JP>
  D11051  Vericiguat (JAN/USAN/INN)  <JP/US>
  DG03143  Acoramidis
  D11972  Acoramidis (USAN)
  D11973  Acoramidis hydrochloride (JAN/USAN)  <JP/US>
  DG00434  Isotretinoin
  D00348  Isotretinoin (JAN/USP)  <JP/US>
  D04636  Isotretinoin anisatil (USAN)
  DG01628  Cabotegravir
  D10548  Cabotegravir (JAN/USAN/INN)  <JP/US>
  D10549  Cabotegravir sodium (JAN/USAN)  <JP/US>
  DG00720  Regorafenib
  D10138  Regorafenib (USAN/INN)
  D10137  Regorafenib hydrate (JAN)  <JP/US>
  D11817  Deucravacitinib (JAN/USAN)  <JP/US>
  D10915  Cannabidiol (JAN/USAN/INN)  <US>
  DG00956  Viloxazine
  D08673  Viloxazine (INN)
  D02572  Viloxazine hydrochloride (USAN)  <US>
  DG01058  Olodaterol
  D10145  Olodaterol (USAN/INN)
  D10020  Olodaterol hydrochloride (JAN/USAN)  <US>
  DG03177  Imlunestrant
  D12216  Imlunestrant (USAN)
  D12217  Imlunestrant tosylate (USAN); Imlunestrant tosilate (JAN)  <JP/US>
  D10897  Teneligliptin and canagliflozin  <JP>
  D11966  Cabotegravir and rilpivirine  <US>
  UGT1A10 substrate
  DG03177  Imlunestrant
  D12216  Imlunestrant (USAN)
  D12217  Imlunestrant tosylate (USAN); Imlunestrant tosilate (JAN)  <JP/US>
  UGT2B4 substrate
  D09592  Canagliflozin (USAN/INN); Canagliflozin hydrate (JAN)  <JP/US>
  DG00814  Dihydrocodeine
  D07831  Dihydrocodeine (INN)
  D01481  Dihydrocodeine phosphate (JP19)  <JP>
  D03825  Dihydrocodeine bitartrate (USP)
  D07832  Dihydrocodeine thiocyanate
  D08695  dl-Methylephedrine hydrochloride, dihydrocodeine phosphate, diprophylline, diphenhydramine salicylate, acetaminophen and bromovalerylurea  <JP>
  D11150  Cenobamate (JAN/USAN/INN)  <US>
  DG01076  Codeine
  C06174  Codeine
  D00195  Codeine (USP)
  D02101  Codeine phosphate (USP); Codeine phosphate hydrate (JP19)  <JP>
  D03579  Codeine polistirex (USAN)
  D03580  Codeine sulfate (USP)  <US>
  D07740  Codeine hydrochloride
  D12312  Codeine phosphate and chlorpheniramine maleate  <US>
  D12313  Chlorpheniramine polistirex and codeine polistirex
  D04313  Dihydrocodeine phosphate, dl-methylephedrine hydrochloride and Chlorpheniramine maleate  <JP>
  D10897  Teneligliptin and canagliflozin  <JP>
  D04338  Dihydrocodeine phosphate, ephedrine hydrochloride and ammmonium chloride
  D08697  Platycodon fluidextract, glycyrrhiza extract, plantago herb extract, peony root extract and dihydrocodeine phosphate
  D11860  Butalbital, aspirin, caffeine and codeine  <US>
  D11851  Butalbital, acetaminophen, caffeine and codeine phosphate  <US>
  UGT2B7 substrate
  D11066  Ertugliflozin and sitagliptin  <US>
  D10459  Empagliflozin (JAN/USAN/INN)  <JP/US>
  DG02836  Ertugliflozin
  D10313  Ertugliflozin (USAN/INN)
  D11043  Ertugliflozin pidolate  <US>
  DG01248  Ipragliflozin
  D10196  Ipragliflozin (INN)
  D10200  Ipragliflozin L-proline (JAN)  <JP>
  D09994  Selexipag (JAN/USAN/INN)  <JP/US>
  DG03143  Acoramidis
  D11972  Acoramidis (USAN)
  D11973  Acoramidis hydrochloride (JAN/USAN)  <JP/US>
  D11441  Aprocitentan (USAN/INN)  <US>
  D12047  Drospirenone and estetrol  <JP/US>
  D11000  Vamorolone (USAN/INN)  <US>
  DG03004  Asciminib
  D11403  Asciminib (USAN/INN)
  D11404  Asciminib hydrochloride (JAN/USAN)  <JP/US>
  D11675  Mirdametinib (USAN)  <US>
  DG00814  Dihydrocodeine
  D07831  Dihydrocodeine (INN)
  D01481  Dihydrocodeine phosphate (JP19)  <JP>
  D03825  Dihydrocodeine bitartrate (USP)
  D07832  Dihydrocodeine thiocyanate
  D08695  dl-Methylephedrine hydrochloride, dihydrocodeine phosphate, diprophylline, diphenhydramine salicylate, acetaminophen and bromovalerylurea  <JP>
  D10915  Cannabidiol (JAN/USAN/INN)  <US>
  D11150  Cenobamate (JAN/USAN/INN)  <US>
  D00365  Lorazepam (JP19/USP/INN)  <JP/US>
  DG01058  Olodaterol
  D10145  Olodaterol (USAN/INN)
  D10020  Olodaterol hydrochloride (JAN/USAN)  <US>
  DG01076  Codeine
  C06174  Codeine
  D00195  Codeine (USP)
  D02101  Codeine phosphate (USP); Codeine phosphate hydrate (JP19)  <JP>
  D03579  Codeine polistirex (USAN)
  D03580  Codeine sulfate (USP)  <US>
  D07740  Codeine hydrochloride
  D12312  Codeine phosphate and chlorpheniramine maleate  <US>
  D12313  Chlorpheniramine polistirex and codeine polistirex
  D04313  Dihydrocodeine phosphate, dl-methylephedrine hydrochloride and Chlorpheniramine maleate  <JP>
  D11064  Sitagliptin and ipragliflozin  <JP>
  D04338  Dihydrocodeine phosphate, ephedrine hydrochloride and ammmonium chloride
  D08697  Platycodon fluidextract, glycyrrhiza extract, plantago herb extract, peony root extract and dihydrocodeine phosphate
  D11860  Butalbital, aspirin, caffeine and codeine  <US>
  D11851  Butalbital, acetaminophen, caffeine and codeine phosphate  <US>
  UGT2B15 substrate
  D01966  Ezetimibe (JAN/USP/INN)  <JP/US>
  D00365  Lorazepam (JP19/USP/INN)  <JP/US>
  DG00956  Viloxazine
  D08673  Viloxazine (INN)
  D02572  Viloxazine hydrochloride (USAN)  <US>
  UGT2B17 substrate
  D11000  Vamorolone (USAN/INN)  <US>
  DG03004  Asciminib
  D11403  Asciminib (USAN/INN)
  D11404  Asciminib hydrochloride (JAN/USAN)  <JP/US>
  D11954  Belzutifan (JAN/USAN/INN)  <JP/US>
  Tegaserod
  D06056  Tegaserod (USAN/INN)
  D02730  Tegaserod maleate (USAN)
  D01854  Mitiglinide calcium hydrate (JP19)  <JP>
  Milrinone
  D00417  Milrinone (JAN/USP/INN)  <JP>
  D02085  Milrinone lactate  <US>
  Benazepril
  D07499  Benazepril (INN)
  D00620  Benazepril hydrochloride (JAN/USP)  <US>
  D00627  Telmisartan (JP19/USP/INN)  <JP/US>
  D10480  Irbesartan and trichlormethiazide  <JP>
  D09219  Telmisartan and hydrochlorothiazide (JP19)  <JP/US>
  D10805  Telmisartan, amlodipine and hydrochlorothiazide  <JP>
  D09743  Telmisartan and amlodipine besilate (JP19)  <JP/US>
  Fenofibrate
  D00565  Fenofibrate (JP19/USP/INN)  <JP/US>
  D08890  Choline fenofibrate (USAN/INN)  <US>
  D01965  Silodosin (JP19/INN)  <JP/US>
  D12137  Elagolix, estradiol and norethisterone  <US>
  Osilodrostat
  D11061  Osilodrostat (USAN/INN)
  D11062  Osilodrostat phosphate (JAN/USAN)  <JP/US>
  D11521  Lamivudine, nevirapine and zidovudine
  Dasatinib
  D03658  Dasatinib (JAN/INN)  <JP>
  D06414  Dasatinib (USAN); Dasatinib hydrate (JAN)  <JP/US>
  D12609  Dasatinib laurylsulfate (USAN)
  Nintedanib
  D10481  Nintedanib (USAN/INN)
  D10396  Nintedanib esylate (USAN); Nintedanib ethanesulfonate (JAN)  <JP/US>
  D06320  Vorinostat (JAN/USAN)  <JP/US>
  D12975  Nerandomilast (JAN/USAN/INN)  <JP/US>
  D11222  Selinexor (USAN/INN)  <US>
  Etrasimod
  D10930  Etrasimod (USAN)
  D10931  Etrasimod arginine (USAN); Etrasimod L-arginine (JAN)  <JP/US>
  Esketamine
  D07283  Esketamine (USAN/INN)
  D10627  Esketamine hydrochloride (JAN/USAN)  <US>
  Morphine
  D08233  Morphine (BAN)
  D00842  Morphine sulfate (USP); Morphine sulfate hydrate (JP19)  <JP/US>
  D02271  Morphine hydrochloride hydrate (JP19)  <JP>
  D08234  Morphine tartrate
  Hydromorphone
  D08047  Hydromorphone (INN)
  D00839  Hydromorphone hydrochloride (JAN/USP)  <JP/US>
  Tapentadol
  D06007  Tapentadol (USAN/INN)
  D10199  Tapentadol hydrochloride (JAN)  <US>
  Desvenlafaxine
  D07793  Desvenlafaxine (INN)  <US>
  D02570  Desvenlafaxine succinate (USAN); Desvenlafaxine succinate hydrate (JAN)  <US>
  D11619  Desvenlafaxine succinate anhydrous
  Formoterol
  D07990  Formoterol (INN)
  D01373  Formoterol fumarate (USP)  <US>
  D05277  Formoterol fumarate hydrate (JP19)  <JP/US>
  D09595  Budesonide and formoterol fumarate dihydrate  <JP/US>
  D10506  Fluticasone propionate and formoterol fumarate hydrate  <JP>
  D11857  Aclidinium bromide and formoterol fumarate  <US>
  D10744  Tiotropium and olodaterol  <JP/US>
  D03009  Atrasentan hydrochloride (JAN/USAN)  <US>
  D11520  Ezetimibe and rosuvastatin  <JP>
